Hypoxia-dependent differentiation of myoblasts
Mus musculus pathway, WikiPathways WP5025
Classified as: Wnt signaling pathway; regulatory pathway; myoblast; Notch signaling pathway

HIF1A modulates myogenic differentiation in hypoxia. Black arrow: activation of the signaling pathway/ protein/ molecule. Blunt red arrow: inhibition of the signaling path-way/ protein/ molecule. Round blue arrow: Interaction between two pathways.

Steps of the pathway:
- Hypoxia -> HIF1A (dashed line; PMID 17395396)
- HIF1A catalyses Notch pathway (Notch1) (PMID 18299578)
- HIF1A -| [WNT canoncial pathway] (PMID 30970214, 22006022)
- HIF1A -| MYF5 (PMID 30970214, 22006022)
- HIF1A -| MYOG (PMID 30970214, 22006022)
- HIF1A -> VEGF (Vegfa) (dashed line; PMID 2520831)
- HIF1A -> miR210 (dashed line; PMID 23148210)
- HIF1A -| HGF (Myog) (PMID 24122166)
- HIF1A -> CDKN1A (dashed line; PMID 7791789)
- HIF1A -> TP53 (dashed line; PMID 26468276)
- VEGF (Vegfa) -> miR210 (dashed line; PMID 19721136)
- miR210 -> [Myotube survival] (PMID 19721136)
- TP53 -> BHLHE40 (dashed line; PMID 26468276)
- BHLHE40 -| MYOG (PMID 26468276)
- (MAPK14, PHD2 (Egln1), HIF1AN) -| HIF1A (PMID 15104534, 28901388, 11641274)

Gene products (14): Cdkn1a, Mapk14, Myf5, Myf6, Notch1, Egln1, Cdkn1b, Mir210, Hif1an, Hif1a, Myh1, Myog, Bhlhe40, Vegfa

Linked pathways: WNT canoncial pathway; Myotube survival
References:
- Guo K et al. . PMID 7791789
- Marxsen JH et al. . PMID 15104534
- Wang C et al. . PMID 26468276
- Majmundar AJ et al. . PMID 22006022
- Li X et al. . PMID 17395396
- Jurberg J et al. . PMID 2520831
- Mahon PC et al. . PMID 11641274
- Zheng X et al. . PMID 18299578
- Kim HW et al. . PMID 19721136
- Cicchillitti L et al. . PMID 23148210
- Li Y et al. . PMID 28901388
- Sinha KM et al. . PMID 30970214
- Flann KL et al. . PMID 24122166